Compound: N-Glycoloyl-neuraminate
KEGG compound C03410
Also called: N-Glycolylneuraminate; Neu5Gc

[Properties]
- Formula: C11H19NO10
- Exact mass: 325.1009
- Mol weight: 325.27

[Reactions]
- N-Acetylneuraminate + 2 Ferrocytochrome b5 + Oxygen + 2 H+ <=> N-Glycoloyl-neuraminate + 2 Ferricytochrome b5 + H2O (R01803, EC 1.14.18.2)
- CTP + N-Glycoloyl-neuraminate <=> Diphosphate + CMP-N-glycoloylneuraminate (R04215, EC 2.7.7.43)

[Pathways]
- O-Antigen nucleotide sugar biosynthesis (map00541)

[Classification]
- Compounds with biological roles > Carbohydrates > Monosaccharides > Amino sugars
- Nucleotide sugars [br08020.html] > Monosaccharides vs nucleotides

[Cross-references]
- PubChem: 6239
- PDB-CCD: NGC[PDBj] NGE[PDBj]
- NIKKAJI: J2.742.226H
